Type: synthetic organic

Targets:
1. GABAA receptor α1 subunit [GABRA1] (allosteric modulator, antagonist, non-selective; human)
2. GABAA receptor α2 subunit [GABRA2] (allosteric modulator, antagonist, non-selective; human)
3. GABAA receptor α3 subunit [GABRA3] (allosteric modulator, partial agonist, selective; human; high efficacy, partially selective; PMID 30275042)
4. GABAA receptor α5 subunit [GABRA5] (allosteric modulator, antagonist, non-selective; human)

Ligand: TP003